Organism: Mus musculus
Source: PhosphoSitePlus regulatory sites

Modified sites with a known effect (4):
- T48 phosphorylation: SHLTHGStLYMRTFG | domain AA_permease_N | function: activity, induced; phosphorylation | note: increases NCCT protein abundance and its phosphorylation by activated OSR1 | PMID 22342722
- T53 phosphorylation: GSTLYMRtFGYNTID | domain AA_permease_N | function: activity, induced; ubiquitination | PMID 22846565; 25472608
- T58 phosphorylation: MRTFGYNtIDVVPAY | domain AA_permease_N | function: activity, induced; protein stabilization; ubiquitination; intracellular localization; phosphorylation | PMID 20962898; 22846565; 23833262; 34174287
- S71 phosphorylation: AYEHYANsALPGEPR | domain AA_permease_N | function: activity, induced; ubiquitination | PMID 22846565; 25472608

Protein: Slc12a3 (solute carrier family 12, member 3)
Protein type: Membrane protein, integral; Membrane protein, multi-pass; Transporter; Transporter, SLC family
UniProt: P59158
